# Fanconi-Bickel Syndrome (SMP0000572, PW000548)

Organism: Homo sapiens
Category: Metabolite Pathway / Disease

## Description
Fanconi-Bickel Syndrome is a syndrome first described in 1949, by Falconi and Bickel, where the body is missing a glucose transport, causing glycogen stores to accumulate and cause symptoms such as swelling of the liver and spleen, rickets, and failure to thrive. Hypoglycemia may occur in between meals for patients with this condition. This condition happens through a mutation on the SLC2A2 gene, which has the instructions on how to create a protein which is the glucose-transporter protein 2 (GLUT2). GLUT2 does not work properly when there is an SLC2A2 gene mutation, which makes glycogen build up in the liver and kidneys, causing the symptoms of this condition.

## Reactions
1. α-D-Glucose <=> β-D-Glucose; catalysed by Aldose 1-epimerase (GALM); EC 5.1.3.3; in Cytosol
2. Adenosine triphosphate + β-D-Glucose => Adenosine diphosphate + β-D-Glucose 6-phosphate; catalysed by Hexokinase-2 (HK2); EC 2.7.1.1; in Cytosol
3. β-D-Glucose 6-phosphate <=> Fructose 6-phosphate; catalysed by Glucose-6-phosphate isomerase (GPI); EC 5.3.1.9; in Cytosol
4. Fructose 6-phosphate <=> Glucose 6-phosphate; catalysed by Glucose-6-phosphate isomerase (GPI); EC 5.3.1.9; in Cytosol
5. Adenosine triphosphate + Fructose 6-phosphate => Adenosine diphosphate + Fructose 1,6-bisphosphate; catalysed by 6-phosphofructokinase, muscle type (PFKM); EC 2.7.1.11; in Cytosol
6. Fructose 1,6-bisphosphate => Dihydroxyacetone phosphate + D-Glyceraldehyde 3-phosphate; catalysed by Fructose-bisphosphate aldolase A (ALDOA); EC 4.1.2.13; in Cytosol
7. NAD + Phosphoric acid + D-Glyceraldehyde 3-phosphate <=> NADH + Glyceric acid 1,3-biphosphate; catalysed by Glyceraldehyde-3-phosphate dehydrogenase (GAPDH); in Cytosol
8. Glyceric acid 1,3-biphosphate <=> 2,3-Diphosphoglyceric acid; catalysed by Bisphosphoglycerate mutase (BPGM); in Cytosol
9. 2,3-Diphosphoglyceric acid + Water <=> Phosphate + 3-Phosphoglyceric acid; catalysed by Phosphoglycerate mutase 1 (PGAM1); in Cytosol
10. 3-Phosphoglyceric acid <=> 2-Phospho-D-glyceric acid; catalysed by Phosphoglycerate mutase 2 (PGAM2); in Cytosol
11. 2-Phospho-D-glyceric acid <=> Phosphoenolpyruvic acid + Water; catalysed by Alpha-enolase (ENO1); EC 4.2.1.11; in Cytosol
12. 2,3-Diphosphoglyceric acid + Water <=> Phosphate + 3-Phosphoglyceric acid; catalysed by Bisphosphoglycerate mutase (BPGM); in Cytosol
13. Adenosine diphosphate + Glyceric acid 1,3-biphosphate => Adenosine triphosphate + 3-Phosphoglyceric acid; catalysed by Phosphoglycerate kinase 1 (PGK1); EC 2.7.2.3; in Cytosol
14. Dihydroxyacetone phosphate <=> D-Glyceraldehyde 3-phosphate; in Cytosol
15. Glucose 1-phosphate + Water => Phosphate + D-Glucose; catalysed by Glucose-6-phosphatase (G6PC1); EC 3.1.3.9; in Cytosol
16. Transport: D-Glucose [Cytosol] => D-Glucose; transporter: Solute carrier family 2, facilitated glucose transporter member 2 (SLC2A2) in Cell Membrane
17. Adenosine triphosphate + D-Glucose => Glucose 6-phosphate + Adenosine diphosphate; catalysed by Hexokinase-2 (HK2); EC 2.7.1.1; in Cytosol
18. Adenosine triphosphate + Pyruvic acid <=> Adenosine diphosphate + Phosphoenolpyruvic acid; catalysed by Pyruvate kinase PKLR (PKLR); EC 2.7.1.40; in Cytosol
19. Adenosine triphosphate + α-D-Glucose => Glucose 6-phosphate + Adenosine diphosphate; catalysed by Hexokinase-2 (HK2); EC 2.7.1.1; in Cytosol

## Linked pathways
Thiamine Metabolism (SMP0000076) via D-Glyceraldehyde 3-phosphate, Phosphoenolpyruvic acid; Pentose Phosphate Pathway (SMP0000031) via Glucose 1-phosphate, D-Glyceraldehyde 3-phosphate; Glycerolipid Metabolism (SMP0000039) via D-Glyceraldehyde 3-phosphate, 3-Phosphoglyceric acid; Galactose Metabolism (SMP0000043) via D-Glucose, D-Glyceraldehyde 3-phosphate; Starch and Sucrose Metabolism (SMP0000058) via Glucose 1-phosphate; Fructose and Mannose Degradation (SMP0000064) via D-Glyceraldehyde 3-phosphate, Fructose 6-phosphate; Pyruvate Metabolism (SMP0000060) via Pyruvic acid; Tyrosine Metabolism (SMP0000006) via Pyruvic acid; Nucleotide Sugars Metabolism (SMP0000010) via Glucose 1-phosphate; Pantothenate and CoA Biosynthesis (SMP0000027) via Pyruvic acid

## Proteins
Phosphoglycerate mutase 2 (PGAM2, P15259); Phosphoglycerate mutase 1 (PGAM1, P18669); Bisphosphoglycerate mutase (BPGM, P07738); Glucose-6-phosphatase (G6PC1, P35575); Hexokinase-2 (HK2, P52789); Glucose-6-phosphate isomerase (GPI, P06744); Phosphoglycerate kinase 1 (PGK1, P00558); Glyceraldehyde-3-phosphate dehydrogenase (GAPDH, P04406); Aldose 1-epimerase (GALM, Q96C23); 6-phosphofructokinase, muscle type (PFKM, P08237); Pyruvate kinase isozymes R/L (PKLR, P30613); Solute carrier family 2, facilitated glucose transporter member 2 (SLC2A2, P11168); Fructose-bisphosphate aldolase A (ALDOA, P04075); Alpha-enolase (ENO1, P06733)

## Metabolites
2,3-Diphosphoglyceric acid; 2-Phospho-D-glyceric acid; 3-Phosphoglyceric acid; Adenosine diphosphate; Adenosine triphosphate; D-Glucose; D-Glyceraldehyde 3-phosphate; Dihydroxyacetone phosphate; Fructose 1,6-bisphosphate; Fructose 6-phosphate; Glucose 1-phosphate; Glucose 6-phosphate; Glyceric acid 1,3-biphosphate; NAD; NADH; Phosphate; Phosphoenolpyruvic acid; Phosphoric acid; Pyruvic acid; Water; α-D-Glucose; β-D-Glucose; β-D-Glucose 6-phosphate

## References
PMID 9809815, PMID 11949937, PMID 3399500, PMID 14702039, PMID 16641997, PMID 23185017, PMID 8250948, PMID 8786021